Reaction: CO2 (MNXM13) + zymosterol intermediate 2 (MNXM733492) = Zymosterol intermediate 1 (MNXM91328)
Not balanced or not checked.
Compounds:
- CO2 (MNXM13; chebi:16526), CO2, charge 0, SMILES O=C=O
- zymosterol intermediate 2 (MNXM733492; seedM:cpd15300)
- Zymosterol intermediate 1 (MNXM91328; biggM:zym_int1)

The same reaction in each source database:
- ModelSEED: zymosterol intermediate 1 = CO2 + H+ + zymosterol intermediate 2

Names: Sterol-4-alpha-carboxylate 3-dehydrogenase, decarboxylating; ERG26_2

Source identifiers: ModelSEED rxn12915
MetaNetX MNXR137204
